# TyrR - Pasteurellales

Organism: Pasteurellales
Source: RegPrecise 3
Regulator type: Transcription factor
Regulation mode: activator (repressor)
Genomes: Haemophilus influenzae Rd KW20 (2 genes); Mannheimia succiniciproducens MBEL55E (4 genes); Haemophilus somnus 2336 (2 genes); Haemophilus ducreyi 35000HP (2 genes); Pasteurella multocida subsp. multocida str. Pm70 (5 genes); Actinobacillus succinogenes 130Z (3 genes); Actinobacillus pleuropneumoniae serovar 7 str. AP76 (5 genes); Haemophilus parasuis SH0165 (5 genes); Aggregatibacter aphrophilus NJ8700 (2 genes)
Most common sites: TTGTAATTAATTTTTTACAA, ATGTAAGATAAAAATTACAG, ATGTAAAATAATATTTACAC, CCGTAAAAAAATAATTACAT, ATGTACATATAAATTTACAT, ATGTAAATAAAAGTTGCCAT

Regulated gene orthologs, most conserved first:
- tyrR (Transcriptional regulator of aromatic amino acid biosynthesis): 8 of 9 genomes (HI0410, MS0762, HD1229, PM0908, Asuc_0958, APP7_0857, HAPS_1204, NT05HA_0604)
- tyrA (Chorismate mutase I (EC 5.4.99.5) / Cyclohexadienyl dehydrogenase (EC 1.3.1.12)(EC 1.3.1.43)): 7 of 9 genomes (HI1290, MS1102, HSM_1080, PM0664, Asuc_1569, APP7_0186, HAPS_1273)
- aroF (2-keto-3-deoxy-D-arabino-heptulosonate-7-phosphate synthase (EC 2.5.1.54)): 6 of 9 genomes (MS1104, HD0444, PM0665, Asuc_1570, APP7_0187, HAPS_1274)
- tyrP (Tyrosine-specific transport protein): 5 of 9 genomes (MS0977, HSM_1247, PM0732, APP7_0642, HAPS_0526)
- tpl (Tyrosine phenol-lyase (EC 4.1.99.2)): 2 of 9 genomes (PM0811, NT05HA_0124)

Biological process: Aromatic amino acid metabolism
Effector: Tyrosine; Phenylalanine
Regulator family: TyrR
